SLC39A13 (Homo sapiens): relations recorded in Comparative Toxicogenomics Database

SLC39A13 is affected by Arsenic Trioxide [PMID 19128835]; acrylamide [PMID 32763439]; aristolochic acid A [PMID 33212167]; benzo[a]pyrene [PMID 27901495]; calcitriol [PMID 20089671]; cobalt dichloride [PMID 19320972, 24386269]; doxorubicin [PMID 29803840]; menadione [PMID 20044591].